A biochemical reaction

[Equation]
dTDP-3-N,N-dimethylamino-2,3,6-trideoxy-4-keto-D-glucose <=> dTDP-3-N,N-dimethylamino-4-oxo-2,3,6-trideoxy-L-allose

[Compounds]
dTDP-3-N,N-dimethylamino-2,3,6-trideoxy-4-keto-D-glucose (C21073, C18H29N3O13P2)
dTDP-3-N,N-dimethylamino-4-oxo-2,3,6-trideoxy-L-allose (C21074, C18H29N3O13P2)

[Substrate-product pairs]
dTDP-3-N,N-dimethylamino-2,3,6-trideoxy-4-keto-D-glucose / dTDP-3-N,N-dimethylamino-4-oxo-2,3,6-trideoxy-L-allose (RC01518)

[Pathways]
Polyketide sugar unit biosynthesis (map00523)
Metabolic pathways (map01100)
Biosynthesis of secondary metabolites (map01110)
Biosynthesis of nucleotide sugars (map01250)

[Modules]
dTDP-L-megosamine biosynthesis (M00800)

The reaction described above: dTDP-3-N,N-dimethylamino-2,3,6-trideoxy-4-keto-D-glucose 5-epimerase
KEGG reaction R11046

[Enzymes]
(EC 5.1.3.-)

[Orthologs]
5-epimerase (evaD, eryBVII, K16438)
